Crosstalk between the caspase family and the cGAS‒STING signaling pathway
The crosstalk between the caspase family and the cGAS‒STING signaling pathway. Yongai Xiong, et al. J Mol Cell Biol. 2021 Oct;13(10):739-747. PMC8718194, F1

Caspases regulate cGAS‒STING signaling pathways. Caspases can modulate multiple adaptors in the cGAS‒STING signaling pathway. The apoptotic caspase-1, caspase-3, caspase-4, caspase-5, and caspase-11 can directly cleave cGAS and limit cGAS-mediated IFN-I production during DNA virus or bacteria infection. The apoptotic caspase-3, caspase-7, caspase-8, and caspase-9 can inhibit cGAS/STING/TBK1/IRF3-mediated IFN-α/β production, while caspase-8 can also cleave STING to control innate immunity. Furthermore, caspase-3 and caspase-8 negatively regulate the cGAS‒STING pathway resulting in cleavage of IRF3 and IRF7. The pink shield indicates the downregulation of the signaling pathways by caspases.

Automatic matches of the figure's words to Homo sapiens gene names (unchecked): IRF3, IRF7, CGAS, BAX, STAT6
